Kinetic measurements of one enzymatic reaction
Nicotiana tabacum: shikimate O-hydroxycinnamoyltransferase (EC 2.3.1.133), HST (Q8GSM7). Source: Purification, cloning, and properties of an acyltransferase controlling shikimate and quinate ester intermediates in phenylpropanoid metabolism (PMID 12381722).
  forward direction; tissue stem; rate law Michaelis-Menten; recombinant; pH 6.6, 30 °C; Vmax 6.5e-08 ± 2e-08 katal g^-1, concentration(unknown compound) 0.0018 mg/ml, Km(4-Coumaroyl-CoA) 0.0006 ± 0.00015 M, Vmax/Km(4-Coumaroyl-CoA) 0.00011 katal M^-1 g^-1, concentration(Shikimate) 0.004 M, concentration(4-Coumaroyl-CoA) 1e-05 to 0.0001 M
  forward direction; tissue stem; rate law Michaelis-Menten; recombinant; pH 6.6, 30 °C; Km(Shikimate) 0.00075 ± 0.0001 M, concentration(unknown compound) 0.001 mg/ml, concentration(Shikimate) 0.00025 to 0.004 M, Vmax 1.4e-07 ± 2e-08 katal g^-1, Vmax/Km(Shikimate) 0.00019 katal M^-1 g^-1, concentration(4-Coumaroyl-CoA) 0.001 M

Reaction: 4-Coumaroyl-CoA + Shikimate <-> Coenzyme A + 4-Coumaroylshikimate (SABIO-RK)
Pathways: Biosynthesis of secondary metabolites; Flavonoid biosynthesis; Metabolic pathways; Phenylpropanoid biosynthesis; Stilbenoid, diarylheptanoid and gingerol biosynthesis
KEGG Reaction: R02416